Proline metabolism
Mus musculus, MitoCarta3.0 (Rath et al. 2021, PMID:33174596)

Parent terms: is a Amino acid metabolism

Members (6):
- Oat (ornithine aminotransferase): (matrix)
- Aldh18a1 (aldehyde dehydrogenase 18 family, member A1): (matrix)
- Pycr2 (pyrroline-5-carboxylate reductase family, member 2): (matrix)
- Prodh (proline dehydrogenase): (inner membrane)
- Aldh4a1 (aldehyde dehydrogenase 4 family, member A1): (matrix)
- Pycr1 (pyrroline-5-carboxylate reductase 1): (matrix)
